Reactions and enzymes of one metabolic pathway
1. geranyl diphosphate = myrcene + diphosphate
   enzyme: myrcene synthase (EC 4.2.3.15) [Arabidopsis thaliana TPS24, TPS10]; (R)-limonene synthase (EC 4.2.3.20)
   note: myrcene synthase; natural substrates
   ids: KEGG R02009; MetaCyc RXN-5110; BRENDA BR22830
2. geranyl diphosphate = (S)-limonene + diphosphate
   enzyme: 7-epi-sesquithujene synthase (EC 4.2.3.101); sesquithujene synthase (EC 4.2.3.102); 2-methylisoborneol synthase (EC 4.2.3.118); myrcene synthase (EC 4.2.3.15) [Arabidopsis thaliana TPS24, TPS10]; (4S)-limonene synthase (EC 4.2.3.16); no enzyme assigned
   note: (-)-(4S)-limonene synthase; natural substrates
   ids: KEGG R02013; MetaCyc 4.2.3.16-RXN; SABIO-RK 15979,2050; BRENDA BR22831,BS398891
3. geranyl diphosphate = (4S)-beta-phellandrene + diphosphate
   enzyme: (4S)-beta-phellandrene synthase (geranyl-diphosphate-cyclizing) (EC 4.2.3.52)
   note: natural substrates
   ids: MetaCyc RXN-5143; BRENDA BR49346
4. geranyl diphosphate = (+)-car-3-ene + diphosphate
   enzyme: no enzyme assigned;  (EC 4.2.3); (+)-car-3-ene synthase (EC 4.2.3.107)
   note: natural substrates
   ids: KEGG R08395; MetaCyc RXN-8565,RXN-8575; SABIO-RK 14099; BRENDA BR49952
5. geranyl diphosphate = tricyclene + diphosphate
   enzyme: tricyclene synthase (EC 4.2.3.105) [Arabidopsis thaliana TPS10]
   note: natural substrates
   ids: MetaCyc RXN-5121; BRENDA BR50068
6. geranyl diphosphate = (-)-camphene + diphosphate
   enzyme:  (EC 4.2.3); (+)-camphene synthase (EC 4.2.3.116); (-)-camphene synthase (EC 4.2.3.117)
   note: multi-step reaction; natural substrates, multi-step reaction
   ids: KEGG R02011; MetaCyc RXN-5142; BRENDA BR50080
7. geranyl diphosphate = (-)-alpha-pinene + diphosphate
   enzyme: (-)-alpha-pinene synthase (EC 4.2.3.119); (+)-alpha-pinene synthase (EC 4.2.3.121)
   note: natural substrates
   ids: KEGG R05765; MetaCyc RXN-5106; BRENDA BR50082
8. geranyl diphosphate = (-)-beta-pinene + diphosphate
   enzyme: (-)-beta-pinene synthase (EC 4.2.3.120); (+)-beta-pinene synthase (EC 4.2.3.122)
   note: natural substrates
   ids: KEGG R05766; MetaCyc RXN-5107; BRENDA BR50083
Gene names in square brackets are Swiss-Prot proteins with that EC number.

Pathway: oleoresin monoterpene volatiles biosynthesis (MetaCyc pathway; reactions matched in BKMS-react)